MNXR167733: reaction in the MetaNetX namespace

Reaction: 1,3-di-(9Z-octadecenoyl)-glycerol + H2O = (9Z)-octadecenoate + 1-(9Z-octadecenoyl)-glycerol + H(+)
Mass and charge balanced.
Compounds:
- 1,3-di-(9Z-octadecenoyl)-glycerol (MNXM124515; chebi:75735), C39H72O5, charge 0, SMILES CCCCCCCC/C=C\CCCCCCCC(=O)OCC(O)COC(=O)CCCCCCC/C=C\CCCCCCCC
- H2O (WATER; mnx:WATER), H2O, charge 0, SMILES [H]O[H]
- (9Z)-octadecenoate (MNXM1364393; chebi:30823), C18H33O2, charge -1, SMILES CCCCCCCC/C=C\CCCCCCCC(=O)[O-]
- 1-(9Z-octadecenoyl)-glycerol (MNXM1370565; chebi:75342), C21H40O4, charge 0, SMILES CCCCCCCC/C=C\CCCCCCCC(=O)OCC(O)CO
- H(+) (MNXM1; mnx:PROTON), H, charge 1, SMILES [H+]

The same reaction in each source database:
- Rhea 39939: 1,3-di-(9Z-octadecenoyl)-glycerol + H2O = 1-(9Z-octadecenoyl)-glycerol + (9Z)-octadecenoate + H(+)
